Pathway: chorismate biosynthesis
Organism: Listeria innocua serovar 6a (strain ATCC BAA-680 / CLIP 11262)

Class: Metabolic intermediate biosynthesis

Sub-pathway: chorismate from D-erythrose 4-phosphate and phosphoenolpyruvate
Step 2 of 7: 3-dehydroquinate synthase, gene aroB (lin2041), UniProt Q92A81, EC 4.2.3.4
  7-phospho-2-dehydro-3-deoxy-D-arabino-heptonate = 3-dehydroquinate + phosphate [RHEA:21968]
  Cofactors: NAD(+), Co(2+), Zn(2+)
  Location: Cytoplasm
  Evidence for the pathway: by sequence model
Step 3 of 7: 3-dehydroquinate dehydratase, gene aroD (lin0494), UniProt Q92EG6, EC 4.2.1.10
  3-dehydroquinate = 3-dehydroshikimate + H2O [RHEA:21096]
  Function: Involved in the third step of the chorismate pathway, which leads to the biosynthesis of aromatic amino acids. Catalyzes the cis-dehydration of 3-dehydroquinate (DHQ) and introduces the first double bond of the aromatic ring to yield 3-dehydroshikimate.
  Evidence for the pathway: by sequence model
Step 4 of 7: Shikimate dehydrogenase (NADP(+)), gene aroE (lin0493), UniProt Q92EG7, EC 1.1.1.25
  shikimate + NADP(+) = 3-dehydroshikimate + NADPH + H(+) [RHEA:17737]
  Function: Involved in the biosynthesis of the chorismate, which leads to the biosynthesis of aromatic amino acids. Catalyzes the reversible NADPH linked reduction of 3-dehydroshikimate (DHSA) to yield shikimate (SA).
  Evidence for the pathway: by sequence model
Step 6 of 7: 3-phosphoshikimate 1-carboxyvinyltransferase, gene aroA (lin2037), UniProt Q92A85, EC 2.5.1.19
  3-phosphoshikimate + phosphoenolpyruvate => 5-O-(1-carboxyvinyl)-3-phosphoshikimate + phosphate [RHEA:21256]
  Location: Cytoplasm
  Function: Catalyzes the transfer of the enolpyruvyl moiety of phosphoenolpyruvate (PEP) to the 5-hydroxyl of shikimate-3-phosphate (S3P) to produce enolpyruvyl shikimate-3-phosphate and inorganic phosphate.
  Evidence for the pathway: by sequence model
Step 7 of 7: Chorismate synthase, gene aroC (lin2042), UniProt Q92A80, EC 4.2.3.5
  5-O-(1-carboxyvinyl)-3-phosphoshikimate = chorismate + phosphate [RHEA:21020]
  Cofactors: FMNH2
  Function: Catalyzes the anti-1,4-elimination of the C-3 phosphate and the C-6 proR hydrogen from 5-enolpyruvylshikimate-3-phosphate (EPSP) to yield chorismate, which is the branch point compound that serves as the starting substrate for the three terminal pathways of aromatic amino acid biosynthesis. This reaction introduces a second double bond into the aromatic ring system.
  Evidence for the pathway: by sequence model
